Th17 cell
Atlas of Inflammation Resolution. Organism: Homo sapiens.

Steps:
- IL23R [nucleus] => IL23R [th17cell] (catalysed by STAT3 [th17cell]; PMID 21138378)
- HIF1A [nucleus] => HIF1A [th17cell] (catalysed by STAT3 [th17cell]; PMID 23325835)
- FOXP3 [nucleus] => FOXP3 [th17cell] (catalysed by SMAD2:SMAD3:SMAD4 [th17cell]; inhibited by HIF1A [th17cell]; PMID 23325835)
- FOXP3 [th17cell] activates treg response (PMID 23325835)
- IL21 [nucleus] => IL21 [th17cell] (catalysed by STAT3:RORC:RORA [cytosol]; PMID 23021777)
- IL21 [th17cell] => IL21 [secreted] (transport; PMID 23021777)
- IL21 [secreted] activates th17 response (PMID 17581537, 17581589)
- IL21 [secreted] activates regulation of t-helper 1 cell activation (PMID 12244150)
- IL17A [nucleus] => IL17A [th17cell] (catalysed by STAT3:RORC:RORA [cytosol]; PMID 23021777)
- IL17A [th17cell] => IL17A [secreted] (transport; PMID 23021777)
- IL17A [secreted] activates induce autoimmune diseases (PMID 19710487, 30891627, 32226427)
- IL17A [secreted] activates induce tumor cell proliferation (PMID 25123277)
- IL17F [nucleus] => IL17F [th17cell] (catalysed by STAT3:RORC:RORA [cytosol]; PMID 23021777)
- IL17F [th17cell] => IL17F [secreted] (transport; PMID 23021777)
- IL17F [secreted] activates induce tumor cell proliferation (PMID 25123277)
- RORC [nucleus] => RORC [th17cell] (catalysed by STAT3:SMAD2:SMAD3:SMAD4:FOXP3 [cytosol]; PMID 23021777)
- RORA [nucleus] => RORA [th17cell] (catalysed by STAT3:SMAD2:SMAD3:SMAD4:FOXP3 [cytosol]; PMID 23325835)
- TGFB1 [dc/nkt/macrophage/cd4+tcell] => TGFB1 [secreted] (transport; PMID 16551245)
- TGFB1 [secreted] activates th17 response (PMID 19535626)
- IL21 [dc/nkt/macrophage/cd4+tcell] => IL21 [secreted] (transport; PMID 24751819, 31795299)
- IL6 [dc/nkt/macrophage/cd4+tcell] => IL6 [secreted] (transport; PMID 31795299)
- IL6 [secreted] activates th17 response (PMID 19535626)
- IL23 [dc/nkt/macrophage/cd4+tcell] => IL23 [secreted] (transport; PMID 29615652)
- IL23 [secreted] activates th17 response (PMID 19503799)
- IL27 [dc/nkt/macrophage/cd4+tcell] => IL27 [secreted] (transport; PMID 25561899)
- IL27 [secreted] inhibits th17 response (PMID 25561899)
- Digoxin [th17cell] inhibits RORC [th17cell] (PMID 21441909)
- Ursolic acid [th17cell] inhibits RORA [th17cell] (PMID 21566134)
- Ursolic acid [th17cell] inhibits RORC [th17cell] (PMID 21566134)
- Secukinumab inhibits IL17A [secreted] (PMID 26699169)
- Ixekizumab inhibits IL17A [secreted] (PMID 32050819)
- Brodalumab [cell] inhibits IL17RA [cell] (PMID 29261896)
- TGFB1:TGFBR1 [cytosol] activates TGFB1:TGFBR1 [th17cell] (PMID 29682722, 26194464)
- TGFB1:TGFBR1 [th17cell] activates SMAD2:SMAD3 [th17cell] (PMID 29682722, 26194464)
- IL6:IL6R [cytosol] activates IL6:IL6R [th17cell] (PMID 28069291, 23325835)
- IL6:IL6R [th17cell] activates receptor signaling pathway via jak-stat [th17cell] (PMID 23325835, 24430672)
- IL23:IL23R: IL12RB1 [cytosol] activates IL23:IL23R:IL12RB1 [th17cell] (PMID 23325835)
- IL23:IL23R:IL12RB1 [th17cell] activates receptor signaling pathway via jak-stat [th17cell] (PMID 23325835)
- IL21:IL21R [cytosol] activates IL21:IL21R [th17cell] (PMID 23325835)
- IL21:IL21R [th17cell] activates receptor signaling pathway via jak-stat [th17cell] (PMID 25088225)
- SMAD2:SMAD3:SMAD4 [cytosol] activates SMAD2:SMAD3:SMAD4 [th17cell] (PMID 29682722, 26194464)
- IL17A:IL17RA [cytosol] activates IL17A:IL17RA [cell] (PMID 24011563)
- IL17A:IL17RA:IL17RC [cytosol] activates IL17A:IL17RA:IL17RC [cell] (PMID 18684971)
- IL17A:IL17RA:IL17RC [cell] activates pro-inflammatory mediators [dc/nkt/macrophage/cd4+tcell] (PMID 16551245, 29615652, 25561899, 31795299)
- IL17A:IL17RA:IL17RC [cell] activates Proinflammatory cytokines
- IL17A:IL17RA:IL17RC [cell] activates Proinflammatory chemokines (PMID 21479174)
- Proinflammatory cytokines activates neurotphils and monocytes chemotaxis
- Proinflammatory chemokines activates neurotphils and monocytes chemotaxis (PMID 25374568)
- Proinflammatory chemokines activates th17 response (PMID 25374568)

Genes: IL6, IL27, TGFB1, IL21, IL17A, FOXP3, TGFBR1, IL12RB1, IL23R, STAT3, IL17F, RORC, RORA, SMAD2, SMAD3, SMAD4, HIF1A, IL17RA

Small molecules and drugs: Digoxin, Ursolic acid, Secukinumab, Ixekizumab, Brodalumab

Outcomes and processes: th17 response, receptor signaling pathway via jak-stat, pro-inflammatory mediators, neurotphils and monocytes chemotaxis, induce autoimmune diseases, treg response, regulation of t-helper 1 cell activation, induce tumor cell proliferation